Regulon: EF1676 regulon
Organism: Enterococcus faecalis V583
Source: RegPrecise 3
Regulator type: Transcription factor
Size: 3 genes in 1 operons
Method: comparative genomics reconstruction; positions are relative to the first gene's start codon
Biological process: Multidrug resistance; Multidrug efflux
Regulator family: GntR/Others
Regulator locus tag: EF1676
Regulog: EF1676 - Enterococcaceae

Regulated operons:
Operon EF1676-lp_2743-lp_2744
  Site: TATAGTTAGTTACATAAGTAGTTAACCGTT at -46 (score 6.7)
  EF1676: Transcriptional regulator, GntR family
  lp_2743 (EF1675): ABC-type multidrug transport system, ATPase component
  lp_2744 (EF1674): ABC-type multidrug transport system, permease component
